RHEA:45072: long-chain acyl-CoA omega-monooxygenase

Enzyme classification: EC 1.14.14.129, long-chain acyl-CoA omega-monooxygenase
Equation: (9Z)-octadecenoyl-CoA + reduced [NADPH--hemoprotein reductase] + O2 = (9Z)-18-hydroxyoctadecenoyl-CoA + oxidized [NADPH--hemoprotein reductase] + H2O + H(+)
Left side:
- (9Z)-octadecenoyl-CoA [oleoyl-CoA(4−)]: CHEBI:57387; formula C39H64N7O17P3S, charge -4; SMILES CCCCCCCC/C=C\CCCCCCCC(=O)SCCNC(=O)CCNC(=O)[C@H](O)C(C)(C)COP(=O)([O-])OP(=O)([O-])OC[C@H]1O[C@@H](n2cnc3c(N)ncnc32)[C@H](O)[C@@H]1OP(=O)([O-])[O-]
- reduced [NADPH--hemoprotein reductase]: GENERIC:11964; reactive part FMNH2 (CHEBI:57618)
- O2 [dioxygen]: CHEBI:15379; formula O2, charge 0; SMILES O=O
Right side:
- (9Z)-18-hydroxyoctadecenoyl-CoA [18-hydroxyoleoyl-CoA(4−)]: CHEBI:86044; formula C39H64N7O18P3S, charge -4; SMILES CC(C)(COP(=O)([O-])OP(=O)([O-])OC[C@H]1O[C@@H](n2cnc3c(N)ncnc32)[C@H](O)[C@@H]1OP(=O)([O-])[O-])[C@@H](O)C(=O)NCCC(=O)NCCSC(=O)CCCCCCC/C=C\CCCCCCCCO
- oxidized [NADPH--hemoprotein reductase]: GENERIC:11965; reactive part FMN (CHEBI:58210)
- H2O [water]: CHEBI:15377; formula H2O, charge 0; SMILES O
- H(+) [hydron]: CHEBI:15378; formula H, charge 1; SMILES [H+]
Reaction SMILES (left to right): CCCCCCCC/C=C\CCCCCCCC(=O)SCCNC(=O)CCNC(=O)[C@H](O)C(C)(C)COP(=O)([O-])OP(=O)([O-])OC[C@H]1O[C@@H](N2C=NC3=C2N=CN=C3N)[C@H](O)[C@@H]1OP(=O)([O-])[O-].CC1=C(C)C=C2C(=C1)NC1=C(NC(=O)NC1=O)N2C[C@H](O)[C@H](O)[C@H](O)COP(=O)([O-])[O-].O=O>>CC(C)(COP(=O)([O-])OP(=O)([O-])OC[C@H]1O[C@@H](N2C=NC3=C2N=CN=C3N)[C@H](O)[C@@H]1OP(=O)([O-])[O-])[C@@H](O)C(=O)NCCC(=O)NCCSC(=O)CCCCCCC/C=C\CCCCCCCCO.CC1=C(C)C=C2C(=C1)/N=C1/C(=O)[N-]C(=O)N=C1N2C[C@H](O)[C@H](O)[C@H](O)COP(=O)([O-])[O-].[H]O[H].[H+]
Status: approved, chemically balanced.
Cross-references: MetaCyc RXN-1063; KEGG R10999

Enzymes curated in Swiss-Prot (1 proteins, 1 organisms):
- Petunia hybrida (Petunia): CYP86A22, Cytochrome P450 86A22 (B3RFJ6; experimental; PMID:19940120)

Literature: PMID:19940120
